Pseudomonas aeruginosa PA14 (BioModels MODEL2205090001): Benzoxazinoid biosynthesis
Organism: Pseudomonas aeruginosa UCBPP-PA14
1 reaction and 2 genes.
The model assigns no subsystems; reactions are grouped by the KEGG pathway of their KEGG reaction, so a group may be only a fragment of its pathway.

1. Tryptophan synthase (indoleglycerol phosphate) (TRPS3), EC 4.2.1.20, 4.1.2.8
   C'-(3-Indolyl)-glycerol 3-phosphate → Glyceraldehyde 3-phosphate + Indole  (cytosol)
   Genes: PA14_00440 and PA14_00450
   Rhea 14081, 14082; KEGG R02340; MetaNetX MNXR99889

Genes: PA14_00440, PA14_00450